Operon: ynaJ
Species: Escherichia coli K-12 MG1655
Database: RegulonDB 14.5
Location: 1397365-1397622, forward strand
Promoter sequences: the transcription start is the capital letter

Genes in order:
1. ynaJ (b1332): DUF2534 domain-containing protein YnaJ

Transcription units:
- ynaJ; repressed by ArcA-phosphorylated. Weak evidence.
